SMAD9 (Homo sapiens): relations recorded in PhosphoSitePlus

SMAD9 has its phosphorylation controlled by MAPK14 [PMID 21712546, 22394512, 23749302, 24719451, 25850435, 27251275].